MNXR120824: mycoketide CoA thiolase

Reaction: a mycoketide + CoA = a mycoketide-CoA + H2O
Not balanced or not checked.
Compounds:
- a mycoketide (MNXM164468; metacycM:Mycoketides), C30H61O*, charge 0, SMILES [*]CCCCC[C@H](C)CCC[C@H](C)CCC[C@H](C)CCC[C@H](C)CCC[C@H](C)CCCO
- CoA (MNXM727276; chebi:57287), C21H32N7O16P3S, charge -4, SMILES CC(C)(COP(=O)([O-])OP(=O)([O-])OC[C@H]1O[C@@H](N2C=NC3=C2N=CN=C3N)[C@H](O)[C@@H]1OP(=O)([O-])[O-])[C@@H](O)C(=O)NCCC(=O)NCCS
- a mycoketide-CoA (MNXM164469; metacycM:CPD-18696), C51H91N7O16P3S*, charge -4, SMILES [*]CCCCC[C@H](C)CCC[C@H](C)CCC[C@H](C)CCC[C@H](C)CCC[C@H](C)CCCSCCNC(=O)CCNC(=O)[C@H](O)C(C)(C)COP(=O)([O-])OP(=O)([O-])OC[C@H]1O[C@@H](N2C=NC3=C2N=CN=C3N)[C@H](O)[C@@H]1OP(=O)([O-])[O-]
- H2O (WATER; mnx:WATER), H2O, charge 0, SMILES [H]O[H]
EC numbers: 3.1.2.M2

The same reaction in each source database:
- MetaCyc RXN-17309 (mycoketide CoA thiolase): a mycoketide-CoA + H2O => a mycoketide + coenzyme A
